Pentose phosphate pathway in an organism that the file does not name
Subsystem of Published model iSS724, a genome-scale metabolic model of an organism that the file does not name. It holds 1 reaction.
The model file names no subsystems; reactions are grouped by the subsystem or pathway that their identifiers have in BiGG, VMH, KEGG or MetaCyc, so a group may be only a fragment of its pathway.

1. Ribulose 5-phosphate 3-epimerase, EC 5.1.3.1
   RL5P <-> X5P  (cytoplasm)